Human T-cell leukemia virus HTLV-1 interferes with cellular miRNA machinery
The Emerging Role of miRNAs in HTLV-1 Infection and ATLL Pathogenesis. Ramona Moles, et al. Viruses. 2015 Jul;7(7):4047-4074. PMC4517134, F1

Human T-cell leukemia virus HTLV-1 interferes with cellular miRNA machinery. MiRNAs are transcribed by the RNA polymerase II or III into the nucleus as primary miRNAs (pri-miRNAs) from coding or non-coding part of genes. The nuclear RNase III Drosha recognized and processed pri-miRNAs into a hairpin-shaped RNA, named precursor miRNAs. Pre-miRNAs are transported to the cytoplasm by Exportin 5, and processed by the cytoplasmic RNase III Dicer in the mature miRNA duplex. The duplex forms a complex named RNA-Induced Silencing Complex (RISC). MiRNAs bind complementary sequences usually localized at 3′UTR of messenger RNA and this binding results in the inhibition of translation and/or messenger RNA degradation. HTLV-1 deregulates the cellular miRNA pathway by suppressing the function of Drosha and Dicer. Tax directly interacts with Drosha and the binding leads to Drosha degradation mediated by proteasome complex. The regulatory protein, Rex, is reported to directly interact with Dicer. Rex suppresses the ribonuclease-directed processing activity of Dicer, protecting against the cleavage Rex-mRNA.

Automatic matches of the figure's words to Homo sapiens gene names (unchecked): CNTN2, DROSHA, ATP6AP1, SCPEP1, DICER1
